One subsystem of iECIAI1_1343, a genome-scale metabolic model of Escherichia coli IAI1: 4 reactions and 4 genes.
The model file names no subsystems; reactions are grouped by the subsystem or pathway that their identifiers have in BiGG, VMH, KEGG or MetaCyc, so a group may be only a fragment of its pathway.

reaction | equation | compartment | EC | gene rule | PMID
Glycerate kinase | ATP C10H12N5O13P3 + (R)-Glycerate → 3-Phospho-D-glycerate + ADP C10H12N5O10P2 + H+ | cytosol | 2.7.1.31 | glxK | -
Glycolate dehydrogenase (NAD) | Glyoxylate + H+ + Nicotinamide adenine dinucleotide - reduced → Glycolate C2H3O3 + Nicotinamide adenine dinucleotide | cytosol | 1.1.1.79, 1.1.1.26, 1.1.1.29 | tiaE or ycdW | -
Glycolate dehydrogenase (NADP) | Glyoxylate + H+ + Nicotinamide adenine dinucleotide phosphate - reduced → Glycolate C2H3O3 + Nicotinamide adenine dinucleotide phosphate | cytosol | 1.1.1.79 | ycdW or tiaE | -
Glyoxalate carboligase | 2 Glyoxylate + H+ → 2-Hydroxy-3-oxopropanoate + CO2 | cytosol | 4.1.1.47 | gcl | -

Subsystem: Glyoxylate Metabolism